A biochemical reaction

Equation:
16-Hydroxytabersonine + S-Adenosyl-L-methionine <=> 16-Methoxytabersonine + S-Adenosyl-L-homocysteine + H+

Compounds:
S-Adenosyl-L-methionine (C00019, C15H22N6O5S)
S-Adenosyl-L-homocysteine (C00021, C14H20N6O5S)
H+ (C00080, H)
16-Hydroxytabersonine (C11643, C21H24N2O3)
16-Methoxytabersonine (C11675, C22H26N2O3)

Substrate-product pairs:
S-Adenosyl-L-methionine / S-Adenosyl-L-homocysteine (RC00003)
16-Hydroxytabersonine / 16-Methoxytabersonine (RC00392)

Pathways:
Indole alkaloid biosynthesis (map00901)
Metabolic pathways (map01100)
Biosynthesis of secondary metabolites (map01110)

Modules:
Vinblastine biosynthesis, geissoschizine => vinblastine (M00965)

Name of this reaction: S-adenosyl-L-methionine:16-hydroxytabersonine 16-O-methyltransferase
KEGG reaction R05885

Enzymes:
tabersonine 16-O-methyltransferase (EC 2.1.1.94)

Orthologs:
tabersonine 16-O-methyltransferase (K21895)

Comment:
Ref:1. J Plant Physiol 1986; 125: 147-156

Cross-references:
RHEA: 20995
